Glyceollins Trigger Anti-Proliferative Effects in Hormone-Dependent Aromatase-Inhibitor-Resistant Breast Cancer Cells through the Induction of Apoptosis
Glyceollins Trigger Anti-Proliferative Effects in Hormone-Dependent Aromatase-Inhibitor-Resistant Breast Cancer Cells through the Induction of Apoptosis. Rashidra R. Walker, et al. Int J Mol Sci. 2022 Mar;23(5):2887. PMC8911299, F8

Schematic representing the glyceollin-induced inhibitory pathway in the T47DaromLR cell lines. Glyceollin blocks the ER while lapatinib blocks the EGFR and HER2 receptors leading to activation of caspase 3/7 activity, activation of pro-apoptotic proteins, and inhibition of anti-apoptotic proteins which leads to decreased proliferation and survival.
